A drug

Properties:
  Formula: C16H13ClN6
  Exact mass: 324.0890
  Mol weight: 324.77

Efficacy:
  Antineoplastic, Estrogen biosynthesis inhibitor

Targets:
  CYP19A1 (ARO)

Pathways of the targets:
  Steroid hormone biosynthesis (hsa00140)

Class:
  Antineoplastic
  DG01596  Aromatase inhibitor
  DG01524  Triazole antineoplastic

The drug described above: Vorozole (USAN/INN)
KEGG drug D03786
Also called: Rivizor (TN)

Classification:
  Anatomical Therapeutic Chemical (ATC) classification > L ANTINEOPLASTIC AND IMMUNOMODULATING AGENTS > L02 ENDOCRINE THERAPY > L02B HORMONE ANTAGONISTS AND RELATED AGENTS > L02BG Aromatase inhibitors > L02BG05 Vorozole
  Drug groups > Antineoplastic > DG01596  Aromatase inhibitor
  Drug groups > Antineoplastic > DG01524  Triazole antineoplastic
  Target-based classification of drugs > Enzymes > Oxidoreductases (EC1) > Cytochrome P450 > CYP19A1 (ARO)

Comment:
  Aromatase inhibitor
  ATC code: L02BG05

Cross-references:
  CAS: 129731-10-8
  PubChem: 17397874
  LigandBox: D03786
  NIKKAJI: J390.647G
